Reaction: N,N'-diacetylchitobiose + alpha-D-mannose 1-phosphate = beta-D-Manp-(1->4)-beta-D-GlcpNAc-(1->4)-beta-D-GlcpNAc + phosphate
Mass and charge balanced.

The same reaction in each source database:
- MetaCyc: beta-1,4-D-mannopyranosyl-beta-1,4-N-acetyl-D-glucosaminyl-beta-1,4-N-acetyl-D-glucosamine + phosphate <=> N,N'-diacetylchitobiose + alpha-D-mannose 1-phosphate
- SABIO-RK: alpha-D-Mannose 1-phosphate + N,N'-Diacetylchitobiose = Phosphate + beta-1,4-D-Mannopyranosyl-beta-1,4-N-acetyl-D-glucosaminyl-beta-1,4-N-acetyl-D-glucosamine
- ModelSEED: Phosphate + Man1GlcNAc2 = D-Mannose1-phosphate + Chitobiose

Names: 1,4-beta-mannosyl-N-acetylglucosamine phosphorylase
EC numbers: 2.4.1; 2.4.1.320 (1,4-beta-mannosyl-N-acetylglucosamine phosphorylase)
Source identifiers: MetaCyc RXN-16018, SABIO-RK 14233, ModelSEED rxn45960
MetaNetX MNXR119775
